A drug

Properties
* Formula: C19H20F3N3O4. HCl
* Exact mass: 447.1173
* Mol weight: 447.83

Efficacy
* Antibacterial

Class
* Antibacterial
* DG01550  Quinolone
* DG01549  Fluoroquinolone

The drug described above: Cadrofloxacin hydrochloride (JAN)
KEGG drug D09782

Classification
* Drug groups > Antibacterial > DG01550  Quinolone > DG01549  Fluoroquinolone
* Antimicrobials > Antibacterials > Nucleic acid synthesis inhibitor > Fluoroquinolone

Comment
* Fluoroquinolones

Cross-references
* PubChem: 124490522
* LigandBox: D09782
